# MDM4 (MDM4 regulator of p53)

Organism: Homo sapiens
Source: CollecTRI2
Regulator class: candidate transcription cofactor
Content: signed links from curated resources and from text mining of abstracts (ExTRI2); counts in brackets are statements of an increase or a decrease

Activated targets (10):
- TOP2A (DNA topoisomerase II alpha): ExTRI2; PMID 30672125
- HDAC3 (histone deacetylase 3): ExTRI2; PMID 31358320
- RB1 (RB transcriptional corepressor 1): ExTRI2 (3 up, 3 down); PMID 16510145, 27308631, 28050229, 37382239
- XIAP (X-linked inhibitor of apoptosis): ExTRI2; PMID 29207086
- NFATC2 (nuclear factor of activated T cells 2): ExTRI2; PMID 37382239
- CDKN1A (cyclin dependent kinase inhibitor 1A): ExTRI2 (6 up, 9 down); PMID 20062013, 18086887, 25105592, 21148311, 26876197, 22290440, 23474762, 11193045 and 2 more
- RAD51 (RAD51 recombinase): ExTRI2; PMID 32063580
- MDM2 (MDM2 proto-oncogene): ExTRI2 (11 up, 6 down); PMID 22290440, 10218570, 11606419, 10608892, 12370303, 11297540, 18219319, 15865931 and 11 more
- CCNG1 (cyclin G1): ExTRI2; PMID 11193045
- GADD45A (growth arrest and DNA damage inducible alpha): ExTRI2; PMID 11193045

Repressed targets (21):
- ATL1 (atlastin GTPase 1): ExTRI2; PMID 32079652
- BAX (BCL2 associated X, apoptosis regulator): ExTRI2 (1 up, 1 down); PMID 21075910, 11193045
- BBC3 (BCL2 binding component 3): ExTRI2 (0 up, 2 down); PMID 21075910, 27927748
- CSNK1A1 (casein kinase 1 alpha 1): ExTRI2 (0 up, 4 down); PMID 32511789
- E2F1 (E2F transcription factor 1): ExTRI2 (0 up, 2 down); PMID 14739777, 24128662
- ESR1 (estrogen receptor 1): ExTRI2; PMID 26909605
- EZH2 (enhancer of zeste 2 polycomb repressive complex 2 subunit): ExTRI2; PMID 29540569
- HIPK2 (homeodomain interacting protein kinase 2): ExTRI2 (1 up, 1 down); PMID 25961923, 27308591
- MAP3K7 (mitogen-activated protein kinase kinase kinase 7): ExTRI2; PMID 30462562
- MAPK14 (mitogen-activated protein kinase 14): ExTRI2; PMID 30462562
- MTOR (mechanistic target of rapamycin kinase): ExTRI2; PMID 34052831
- PLK1 (polo like kinase 1): ExTRI2; PMID 23474762
- SMAD1 (SMAD family member 1): ExTRI2; PMID 10537276
- SMAD2 (SMAD family member 2): ExTRI2; PMID 10537276
- SMAD3 (SMAD family member 3): ExTRI2; PMID 10537276
- SMAD4 (SMAD family member 4): ExTRI2; PMID 10537276
- TAB1 (TGF-beta activated kinase 1 (MAP3K7) binding protein 1): ExTRI2; PMID 30462562
- TP53 (tumor protein p53): ExTRI2, TRRUST (41 up, 231 down); PMID 11528400, 17499002, 17875722, 19910468, 34551723, 29348869, 21422812, 15190198 and 244 more
- TP53I3 (tumor protein p53 inducible protein 3): ExTRI2; PMID 21075910
- TP63 (tumor protein p63): ExTRI2 (1 up, 1 down); PMID 11445003
- TP73 (tumor protein p73): ExTRI2 (2 up, 2 down); PMID 10469568, 11223036, 33870652, 34716260

Targets with no sign in the literature, given a positive sign by the database's default rules (6):
- ANKRD12 (ankyrin repeat domain 12): ExTRI2; PMID 10626796
- BCL2 (BCL2 apoptosis regulator): ExTRI2; PMID 29552226
- PPARG (peroxisome proliferator activated receptor gamma): ExTRI2; PMID 19358561
- RBBP5 (RB binding protein 5, histone lysine methyltransferase complex subunit): ExTRI2; PMID 10626796
- REN (renin): ExTRI2; PMID 10626796
- RNASEL (ribonuclease L): ExTRI2; PMID 23608948
